(4Z,7Z,10Z,13Z,16Z,19Z)-Docosahexaenoyl-CoA
KEGG compound C16169

[Properties]
  Formula: C43H66N7O17P3S
  Exact mass: 1077.3449
  Mol weight: 1078.01

[Reactions]
  (4Z,7Z,10Z,13Z,16Z,19Z)-Docosahexaenoyl-CoA + Acetyl-CoA <=> CoA + (6Z,9Z,12Z,15Z,18Z,21Z)-3-Oxotetracosahexaenoyl-CoA (R07937, EC 2.3.1.16, 2.3.1.176)
  (4Z,7Z,10Z,13Z,16Z,19Z)-Docosahexaenoyl-CoA + H2O <=> CoA + (4Z,7Z,10Z,13Z,16Z,19Z)-Docosahexaenoic acid (R08180, EC 3.1.2.2)

[Pathways]
  Biosynthesis of unsaturated fatty acids (map01040)
  Metabolic pathways (map01100)
  Fatty acid metabolism (map01212)

[Modules]
  beta-Oxidation, peroxisome, VLCFA (M00861)

[Classification]
  Lipids > FA  Fatty acyls > FA07 Fatty esters > FA0705 Fatty acyl CoAs

[Cross-references]
  PubChem: 47205479
  ChEBI: 65132
  LIPIDMAPS: LMFA07050121
  NIKKAJI: J2.798.501G
